Caption: Trp metabolism–mediated gut–brain axis signaling pathway and its mechanism of action. This figure illustrates the complex bidirectional communication network between the gut and the brain, known as the gut–brain axis. It highlights two major communication pathways: the neural pathway, primarily mediated by the vagus nerve connecting the gut to the brainstem, and the humoral/systemic pathway, facilitated by circulatory factors in the bloodstream. Key interactions emphasized in the figure include: Gut-derived microbial metabolites (e.g., SCFAs), immune signaling molecules (e.g., IL-17), and Trp metabolites (e.g., indole derivatives, QA) can modulate peripheral immune cell activity and directly influence the status of central nervous system glial cells (microglia, astrocytes) and neurons. Simultaneously, serotonin produced from Trp metabolism and neurotransmitters such as DA and GABA can act directly on the vagus nerve, affecting brain signaling. These multifaceted interactions collectively regulate brain function. The balance between regulatory T cells (Tregs) and T-helper 17 (Th17) cells in the gut lamina propria is critical for maintaining immune homeostasis, and its disruption can also transmit signals to the brain. Additionally, the figure depicts the modulatory role of probiotics (specifically Bifidobacteria and Lactobacillus), which can influence this axis by regulating microbial composition, producing beneficial metabolites like SCFAs, and potentially influencing neurotransmitter levels. Conversely, the brain can modulate gut functions (e.g., secretion, motility, immune responses) via outputs from the autonomic nervous system, including the vagus nerve. This integrated perspective explains how gut health, particularly through the lens of Trp metabolism, profoundly influences brain function, providing important insights into ASD. Abbreviations: ENS, Enteric Nervous System; SCFAs, Short-Chain Fatty Acids; Treg, Regulatory T Cell; Th17, T-Helper 17 Cell; IL, Interleukin; DA, Dopamine; GABA, Gamma-Aminobutyric Acid; DC, Dendritic Cell
Paper: The Gut Microbiota–Tryptophan–Brain Axis in Autism Spectrum Disorder: A New Frontier for Probiotic Intervention. Yi Cheng, et al. Microorganisms. 2026 Feb;14(2). PMC12943225, F2
Pathway figure: Trp metabolism–mediated gut–brain axis signaling pathway and its mechanism of action
